Reaction: (E)-4-coumarate + Reduced electron-transferring flavoprotein = Electron-transferring flavoprotein + phloretate
Not balanced or not checked.
Compounds:
- (E)-4-coumarate (MNXM1370019; chebi:12876), C9H7O3, charge -1, SMILES O=C([O-])/C=C/C1=CC=C(O)C=C1
- Reduced electron-transferring flavoprotein (MNXM162270; keggC:C04570)
- Electron-transferring flavoprotein (MNXM2228; keggC:C04253)
- phloretate (MNXM4778; chebi:16331), C9H9O3, charge -1, SMILES O=C([O-])CCC1=CC=C(O)C=C1

The same reaction in each source database:
- KEGG: Phloretate + Electron-transferring flavoprotein <=> 4-Coumarate + Reduced electron-transferring flavoprotein

Names: phloretate:electron-transfer flavoprotein 2,3-oxidoreductase; 3-(aryl)acrylate reductase
EC numbers: 1.3.8.15 (3-(aryl)acrylate reductase)
Source identifiers: KEGG R12534
MetaNetX MNXR163887
